Relations of Homo sapiens all-trans-retinoic acid in Comparative Toxicogenomics Database, through Pathway Commons

all-trans-retinoic acid is used to produce all-trans-4-hydroxyretinoic acid [PMID 9716180, 10823918, 11181079, 12711469]; all-trans-4-oxoretinoic acid.